A mathematical model

Component BMK1
  values: BMK1 = 0.012 micromolar
  d(BMK1)/dtime = v10b - v10a
Component MRNA
  values: MRNA = 0.000333 micromolar
  d(MRNA)/dtime = v19 - v18
Component NFATc
  values: NFATc = 2e-05 micromolar
  d(NFATc)/dtime = v14 - (v1 + v15)
Component NFATn
  values: NFATn = 0.000499 micromolar
  d(NFATn)/dtime = v1 + v16 - (v17 + v18)
Component NFATpc
  values: NFATpc = 0.00494 micromolar
  d(NFATpc)/dtime = v2 + v15 - (v9 + v14)
Component NFATpn
  values: NFATpn = 8.01e-05 micromolar
  d(NFATpn)/dtime = v17 - (v2 + v16)
Component GSK3betac
  values: GSK3betac = 0.17 micromolar
  d(GSK3betac)/dtime = v12b + v15b - (v3 + v12a + v15a)
Component GSK3betan
  values: GSK3betan = 0.339 micromolar
  d(GSK3betan)/dtime = v3 + v17b - v17a
Component CaNc
  values: CaNc = 0.91 micromolar
  d(CaNc)/dtime = -v6
Component CaNc_star
  values: CaNc_star = 0.0275 micromolar
  d(CaNc_star)/dtime = v6 + v11b + v13b + v14b - (v4 + v7 + v11a + v13a + v14a)
Component CaNn_star
  values: CaNn_star = 0.0568 micromolar
  d(CaNn_star)/dtime = v4 + v16b - v16a
Component CaNn
  values: CaNn = 0.0057 micromolar
  d(CaNn)/dtime = -v6
Component CaM
  values: CaM = 25.2 micromolar
  d(CaM)/dtime = -v5
Component CaMCa
  values: CaMCa = 7.88e-07 micromolar
  d(CaMCa)/dtime = v5 - v6
Component MCIP
  values: MCIP = 0.000215 micromolar
  d(MCIP)/dtime = v11 - (v7 + v10 + v19)
Component MCIPp
  values: MCIPp = 0.00776 micromolar
  d(MCIPp)/dtime = v10 + v13 - (v11 + v12)
Component MCIPpp
  values: MCIPpp = 0.0798 micromolar
  d(MCIPpp)/dtime = v12 - (v8 + v13)
Component Comp1
  values: Comp1 = 0.00521 micromolar
  d(Comp1)/dtime = v7
Component Comp2
  values: Comp2 = 0.283 micromolar
  d(Comp2)/dtime = v8
Component Comp3
  values: Comp3 = 0.014 micromolar
  d(Comp3)/dtime = v9
Component P1433
  values: P1433 = 0.708 micromolar
  d(P1433)/dtime = -(v8 + v9)
Component MCIP_BMK1
  values: MCIP_BMK1 = 2.14e-05 micromolar
  d(MCIP_BMK1)/dtime = v10a - v10b
Component MCIPp_CaNc_star
  values: MCIPp_CaNc_star = 0.000107 micromolar
  d(MCIPp_CaNc_star)/dtime = v11a - v11b
Component MCIPp_GSK3betac
  values: MCIPp_GSK3betac = 0.0011 micromolar
  d(MCIPp_GSK3betac)/dtime = v12a - v12b
Component MCIPpp_CaNc_star
  values: MCIPpp_CaNc_star = 0.0011 micromolar
  d(MCIPpp_CaNc_star)/dtime = v13a - v13b
Component NFATpc_CaNc_star
  values: NFATpc_CaNc_star = 8.15e-05 micromolar
  d(NFATpc_CaNc_star)/dtime = v14a - v14b
Component NFATc_GSK3betac
  values: NFATc_GSK3betac = 1.36e-06 micromolar
  d(NFATc_GSK3betac)/dtime = v15a - v15b
Component NFATpn_CaNn_star
  values: NFATpn_CaNn_star = 2.27e-06 micromolar
  d(NFATpn_CaNn_star)/dtime = v16a - v16b
Component NFATn_GSK3betan
  values: NFATn_GSK3betan = 8.46e-05 micromolar
  d(NFATn_GSK3betan)/dtime = v17a - v17b
Component v1
  v1 = k29 * NFATc
Component v2
  v2 = k30 * NFATpn
Component v3
  v3 = k31 * GSK3betac - k32 * GSK3betan
Component v4
  v4 = k33 * CaNc_star - k34 * CaNn_star
Component v5
  v5 = k1 * CaM * Ca^4 - k2 * CaMCa
Component v6
  v6 = k3 * CaMCa * CaNc - k4 * CaNc_star
Component v7
  v7 = k5 * CaNc_star * MCIP - k6 * Comp1
Component v8
  v8 = k19 * P1433 * MCIPpp - k20 * Comp2
Component v9
  v9 = k27 * NFATpc * P1433 - k28 * Comp3
Component v10
  v10a = k7 * MCIP * BMK1 - k8 * MCIP_BMK1
  v10b = k9 * MCIP_BMK1
  v10 = v10a + v10b
Component v11
  v11a = k10 * MCIPp * CaNc_star - k11 * MCIPp_CaNc_star
  v11b = k12 * MCIPp_CaNc_star
  v11 = v11a + v11b
Component v12
  v12a = k13 * MCIPp * GSK3betac - k14 * MCIPp_GSK3betac
  v12b = k15 * MCIPp_GSK3betac
  v12 = v12a + v12b
Component v13
  v13a = k16 * MCIPpp * CaNc_star - k17 * MCIPpp_CaNc_star
  v13b = k18 * MCIPpp_CaNc_star
  v13 = v13a + v13b
Component v14
  v14a = k21 * NFATpc * CaNc_star - k22 * NFATpc_CaNc_star
  v14b = k23 * NFATpc_CaNc_star
  v14 = v14a + v14b
Component v15
  v15a = k24 * NFATc * GSK3betac - k25 * NFATc_GSK3betac
  v15b = k26 * NFATc_GSK3betac
  v15 = v15a + v15b
Component v16
  v16a = k35 * NFATpn * CaNn_star - k36 * NFATpn_CaNn_star
  v16b = k37 * NFATpn_CaNn_star
  v16 = v16a + v16b
Component v17
  v17a = k38 * NFATn * GSK3betan - k39 * NFATn_GSK3betan
  v17b = k40 * NFATn_GSK3betan
  v17 = v17a + v17b
Component v18
  v18 = k41 * NFATn - k42 * MRNA
Component v19
  v19 = k43 * MRNA - ln(2) / t_half * MCIP
Component model_parameters
  values: k1 = 5 fifth order rate constant, k2 = 100 first order rate constant, k3 = 2760 second order rate constant, k4 = 0.072 first order rate constant, k5 = 50 second order rate constant, k6 = 0.0567 first order rate constant, k7 = 5 second order rate constant, k8 = 0.1 first order rate constant, k9 = 0.5 first order rate constant, k10 = 0.1 second order rate constant, k11 = 0.1 first order rate constant, k12 = 0.1 first order rate constant, k13 = 0.5 second order rate constant, k14 = 0.5 first order rate constant, k15 = 0.1 first order rate constant, k16 = 0.1 second order rate constant, k17 = 0.1 first order rate constant, k18 = 0.1 first order rate constant, k19 = 0.5 second order rate constant, k20 = 0.1 first order rate constant, k21 = 0.15 second order rate constant, k22 = 0.15 first order rate constant, k23 = 0.15 first order rate constant, k24 = 0.1 second order rate constant, k25 = 0.15 first order rate constant, k26 = 0.1 first order rate constant, k27 = 0.4 second order rate constant, k28 = 0.1 first order rate constant, k29 = 0.4 first order rate constant, k30 = 0.1 first order rate constant, k31 = 0.1 first order rate constant, k32 = 0.05 first order rate constant, k33 = 0.114 first order rate constant, k34 = 0.0552 first order rate constant, k35 = 0.15 second order rate constant, k36 = 0.1 first order rate constant, k37 = 0.2 first order rate constant, k38 = 0.1 second order rate constant, k39 = 0.1 first order rate constant, k40 = 0.1 first order rate constant, k41 = 0.02 first order rate constant, k42 = 0.03 first order rate constant, k43 = 0.03 first order rate constant, t_half = 15 minute, Ca = 0.2 micromolar

This is Modelling the calcium-calcineurin signalling network in cardiac myocytes (CellML model, repository ModelEngineering/ExplorerSB).

Publication: PMID 16445978

This CellML model runs in both PCEnv and COR to recreate the published results. The units have been checked and they are consistent.
ABSTRACT: Understanding of processes in which calcium signaling is involved is of fundamental importance in systems biology and has many applications in medicine. In this paper we have studied the particular case of the complex calcium-calcineurin-MCIP-NFAT signaling network in cardiac myocytes, the understanding of which is critical for treatment of pathologic hypertrophy and heart failure. By including some most recent experimental
In 2006, Shin et al. published a paper which modelled the dual role of MCIP in cardiac hypertrophy. In the study described here, Cui and Kaandorp have extended this model to include more recent and extensive experimental data. They used Cellerator, an open source software, to automatically generate the equations, and the model was subsequently translated into CellML to facilitate future model exchange, reuse and implementation.
The original book chapter reference is cited below:
Simulating Complex Calcium-Calcineurin Signaling Network, Jiangjun Cui and Jaap A. Kaandorp, 2008, Lecture Notes in Computer Science, 5013, 110-119, PubMed ID: 16445978.